Wharton’s Jelly-Derived Mesenchymal Stem Cells Reduce Fibrosis in a Mouse Model of Duchenne Muscular Dystrophy by Upregulating microRNA 499
Wharton’s Jelly-Derived Mesenchymal Stem Cells Reduce Fibrosis in a Mouse Model of Duchenne Muscular Dystrophy by Upregulating microRNA 499. Sang Eon Park, et al. Biomedicines. 2021 Sep;9(9):1089. PMC8469349, F7

A model of miR-499-dependent anti-fibrotic signaling pathway. Overall proposed model of the anti-fibrotic mechanism of miR-499-5p in skeletal muscles in Duchenne muscular dystrophy (DMD). The activation of TGF β signaling pathway induces fibrosis. Our findings suggest that MMP-1 secreted from WJ-MSCs increases miR-499 expression level. Increased miR-499-5p down-regulates to the TGFβ receptor I and blocks smad2/3 phosphorylation, leading to fibrotic muscle recovery by the inactivated TGFβ signaling pathway (: block, : inactivation).

Candidate Homo sapiens genes, from OCR of the figure and alias matching: DMD, MMP1, SMAD4, SMAD2, SMAD3
